# LIN7C
Organism: Homo sapiens
Identifier: Q9NUP9
Protein name: Protein lin-7 homolog C

Regulation collected from pathway and interaction resources:
- HTR2C (5-hydroxytryptamine receptor 2C) acts on LIN7C [BioGRID, HINT, HPRD, Ramilowski2015; PMID 12006486, 28298427]
- AR (Androgen receptor) regulates transcription of LIN7C [HTRIdb; PMID 20610535]
- hsa-miR-1-3p targets the mRNA of LIN7C [miRecords; PMID 15685193]
- hsa-miR-124-5p targets the mRNA of LIN7C [miRTarBase; PMID 35761801]
- Binding partners, no direction known: KCNJ12 [HINT, HPRD; PMID 14960569, 15024025]; MPP3 [HINT, HuRI, IntAct; PMID 33961781, 32296183]; MPP7 [HINT, HuRI, IntAct; PMID 33961781, 32296183]; PALS1 [HINT, HuRI, IntAct; PMID 24366813, 33961781, 32296183]; PALS2 [HINT, HuRI, IntAct; PMID 33961781, 32296183]

Intercellular roles and location: cell surface, cell surface ligand, intracellular, plasma membrane, receptor, secreted, tight junction